Rett syndrome
Homo sapiens pathway, WikiPathways WP4312
Classified as: disease pathway; Rett syndrome; neuron

Protein - protein interaction between genes that are associated with Rett syndrome like phenotype according to the paper Ehrhart et al. 2018 "current developments in the genetics of Rett and Rett-like syndrome" Curr. Psy.

Steps of the pathway (the order is not curated; it follows the arrows of the diagram):
1. KCNJ10 stimulates GABBR2 (Reactome R-HSA-1013011; GABA B receptor G-protein beta-gamma and Kir3 channel complex)
2. GNAO1 -| SCN2A:SCN1A complex (Dopaminergic Synapse; KEGG Pathway map04728)
3. GNAO1 stimulates GABBR2 (GABAergic Synapse; KEGG Pathway map04727)
4. SCN2A:SCN1A complex binds SCN8A (PMID 22905747)
5. SCN2A -| KCNQ2 (PMID 16464983)
6. IMPDH2 binds EIF2B2 (In Caenorhabditis elegans)
7. STXBP1 -> HTT (PMID 17500595)
8. HTT cleaves GRIN2B (Huntington Disease; KEGG Pathway map05016)
9. GRIN2B binds GRIN2A (Alcoholism; KEGG Pathway map05034)
10. GRIN2B is linked to SHANK3
11. SHANK3 is linked to SYNGAP1 (PMID 27507650)
12. HAP1 binds GABRD (GABAergic synapse; KEGG Pathway map04727)
13. HAP1 binds HTT (PMID 19262167)
14. HAP1 binds GABRA3 (GABAergic synapse; KEGG Pathway map04727)
15. GABRD binds GABRA3 (Nicotine addiction; KEGG Pathway map05033)
16. CDKL5 binds MECP2 (PMID 15917271)
17. MECP2 -| FOXG1 (PMID 24662006)
18. MECP2 binds SHANK3 (PMID 24164323)
19. MECP2 -> NCOR1:TBL1X:GPS2:TBL1XR1:NCOR2 complex (PMID 27288453)
20. FOXG1 stimulates JARID1B (KDM5B) (PMID 19623215)
21. FOXG1 -> HDAC1 (PMID 11238932)
22. HDAC1 binds MECP2 (PMID 9620804)
23. HDAC1 binds CHD4 (PMID 9885572)
24. NCOR1:TBL1X:GPS2:TBL1XR1:NCOR2 complex binds HDAC5 (PMID 24920159)
25. HDAC5 stimulates TBL1XR1 (PMID 23752268)
26. HDAC5 stimulates CHD4 (Viral carcinogenesis; KEGG Pathway map05203)
27. TRRAP stimulates HDAC1 (PMID 10611234)
28. RHOBTB2 binds BRAF (PMID 15752761)
29. SATB2 binds HDAC1 (PMID 18333962)
30. CRK -> BRAF (map04722 is ID corresponding to name of PW.; KEGG Pathway Neurotrophin signaling pathway)
31. TAF1B stimulates HDAC1 (PMID 15136563)
32. TAF1B stimulates CHD4 (Reactome R-HSA-427359; SIRT1 negatively regulates rRNA expression)
33. ACTL6B stimulates HDAC1 (PMID 21931736)
34. TCF4 stimulates BRAF
35. SMARCA2 is linked to SMARCA4 + ACTL6B (PMID 22939629)
36. HIVEP2 binds TCF4 (PMID 26153216)
37. TCF4 -| NCOR1:TBL1X:GPS2:TBL1XR1:NCOR2 complex (PMID 28295012)
38. TCF4 -| MEF2C (PMID 24058414)
39. MEF2C stimulates HDAC5 (PMID 23752268)
40. SMARCA1 is linked to SMARCA4 (PMID 22939629)
41. SMARCA1 binds CECR2
42. SMARCA1 is linked to HDAC8
43. HDAC8 binds CHD4 (Histone Deactylase complex found via Gene Ontology)
44. HDAC8 binds HDAC5 (Alcoholism; KEGG Pathway map05034)
45. SYNE2 -> SMC1A (Reactome R-HSA-1221632; Meiotic synapsis pathway)
46. SMC1A stimulates HDAC8 (PMID 23752268)

Also drawn, without a connecting line: SRRM3:XAB2 complex; EIF2B2

Gene products (49): EIF2B2, MECP2, TAF1B, GABRA3, NCOR1, SMARCA2, MEF2C, HAP1, FOXG1, SCN2A, SATB2, TBL1X, GNAO1, SCN1A, SRRM3, HDAC5, GABBR2, SCN8A, KDM5B, CHD4, SMC1A, GRIN2B, TCF4, HDAC8, CDKL5, SYNGAP1, GABRD, SHANK3, SYNE2, HDAC1, CECR2, BRAF, GPS2, HTT, SMARCA1, ACTL6B, IMPDH2, STXBP1, TBL1XR1, HIVEP2, SMARCA4, NCOR2, KCNJ10, GRIN2A, XAB2, TRRAP, KCNQ2, RHOBTB2, CRK

Diagram labels: NCoR complex
References:
- Jacob FD et al. (2009) Atypical Rett syndrome with selective FOXG1 deletion detected by comparative genomic hybridization: case report and review of literature. Eur J Hum Genet. PMID 19623215
- Yao J et al. (2001) The winged-helix protein brain factor 1 interacts with groucho and hes proteins to repress transcription. Mol Cell Biol. PMID 11238932
- McMahon SB et al. (2000) The essential cofactor TRRAP recruits the histone acetyltransferase hGCN5 to c-Myc. Mol Cell Biol. PMID 10611234
- Xue Y et al. (1998) NURD, a novel complex with both ATP-dependent chromatin-remodeling and histone deacetylase activities. Mol Cell. PMID 9885572
- Havugimana PC et al. (2012) A census of human soluble protein complexes. Cell. PMID 22939629
- Guise AJ et al. (2014) Probing phosphorylation-dependent protein interactions within functional domains of histone deacetylase 5 (HDAC5). Proteomics. PMID 24920159
- Wu LL et al. (2009) Huntingtin associated protein 1 and its functions. Cell Adh Migr. PMID 19262167
- Myagmar BE et al. (2005) PARG1, a protein-tyrosine phosphatase-associated RhoGAP, as a putative Rap2 effector. Biochem Biophys Res Commun. PMID 15752761
- Waga C et al. (2014) Identification of two novel Shank3 transcripts in the developing mouse neocortex. J Neurochem. PMID 24164323
- Mari F et al. (2005) CDKL5 belongs to the same molecular pathway of MeCP2 and it is responsible for the early-onset seizure variant of Rett syndrome. Hum Mol Genet. PMID 15917271
- Potts RC et al. (2011) CHD5, a brain-specific paralog of Mi2 chromatin remodeling enzymes, regulates expression of neuronal genes. PLoS One. PMID 21931736
- Srivastava S et al. (2016) Loss-of-function variants in HIVEP2 are a cause of intellectual disability. Eur J Hum Genet. PMID 26153216
- Kyle SM et al. (2016) MeCP2 co-ordinates liver lipid metabolism with the NCoR1/HDAC3 corepressor complex. Hum Mol Genet. PMID 27288453
- Joshi P et al. (2013) The functional interactome landscape of the human histone deacetylase family. Mol Syst Biol. PMID 23752268
- Banting GS et al. (2005) CECR2, a protein involved in neurulation, forms a novel chromatin remodeling complex with SNF2L. Hum Mol Genet. PMID 15640247
- Oliva M et al. (2012) Sodium channels and the neurobiology of epilepsy. Epilepsia. PMID 22905747
- Liu H et al. (2017) Correlations between TBL1XR1 and recurrence of colorectal cancer. Sci Rep. PMID 28295012
- Kearney JA et al. (2006) Severe epilepsy resulting from genetic interaction between Scn2a and Kcnq2. Hum Mol Genet. PMID 16464983
- Kuroda Y et al. (2002) Brain-specific expression of the nuclear actin-related protein ArpNalpha and its involvement in mammalian SWI/SNF chromatin remodeling complex. Biochem Biophys Res Commun. PMID 12437990
- Li J et al. (2016) Long-term potentiation modulates synaptic phosphorylation networks and reshapes the structure of the postsynaptic interactome. Sci Signal. PMID 27507650
- Kaltenbach LS et al. (2007) Huntingtin interacting proteins are genetic modifiers of neurodegeneration. PLoS Genet. PMID 17500595
- Grainger RJ et al. (2009) Physical and genetic interactions of yeast Cwc21p, an ortholog of human SRm300/SRRM2, suggest a role at the catalytic center of the spliceosome. RNA. PMID 19854871
- Kutney SN et al. (2004) A signaling role of histone-binding proteins and INHAT subunits pp32 and Set/TAF-Ibeta in integrating chromatin hypoacetylation and transcriptional repression. J Biol Chem. PMID 15136563
- A Côté-Biron et al. (2018) A249 Role of LRP6 in KRAS and BRAF mutated colorectal cancer https://doi.org/10.1093/jcag/gwy009.249. DOI 10.1093/jcag/gwy009.249
- Chen J et al. (2014) Dysregulation of the IGF-I/PI3K/AKT/mTOR signaling pathway in autism spectrum disorders. Int J Dev Neurosci. PMID 24662006
- Nan X et al. (1998) Transcriptional repression by the methyl-CpG-binding protein MeCP2 involves a histone deacetylase complex. Nature. PMID 9620804
- Forrest MP et al. (2013) Knockdown of human TCF4 affects multiple signaling pathways involved in cell survival, epithelial to mesenchymal transition and neuronal differentiation. PLoS One. PMID 24058414
- Gyorgy AB et al. (2008) SATB2 interacts with chromatin-remodeling molecules in differentiating cortical neurons. Eur J Neurosci. PMID 18333962